MNXR147867: monocarboxylic acid amide hydro-lyase

Reaction: Nitrile (MNXM728772) + H2O (WATER) = Monocarboxylic acid amide (MNXM731273)
Not balanced or not checked.
Compounds:
- Nitrile (MNXM728772; keggC:C00726), CN*, charge 0, SMILES [*]C#N
- H2O (WATER; mnx:WATER), H2O, charge 0, SMILES [H]O[H]
- Monocarboxylic acid amide (MNXM731273; keggC:C03620), CH2NO*, charge 0, SMILES [*]C(N)=O
EC numbers: 4.2.1.84 (nitrile hydratase)

The same reaction in each source database:
- KEGG R02828 (monocarboxylic acid amide hydro-lyase): Monocarboxylic acid amide <=> Nitrile + H2O
